Reaction: acetyl-CoA (MNXM1104266) + 1-alkyl 2-lysoglycerol 3-phosphocholine (MNXM162792) = 1-alkyl 2-acteylglycerol 3-phosphocholine (MNXM162883) + CoA (MNXM727276)
Not balanced or not checked.
Compounds:
- acetyl-CoA (MNXM1104266; chebi:57288), C23H34N7O17P3S, charge -4, SMILES CC(=O)SCCNC(=O)CCNC(=O)[C@H](O)C(C)(C)COP(=O)([O-])OP(=O)([O-])OC[C@H]1O[C@@H](N2C=NC3=C2N=CN=C3N)[C@H](O)[C@@H]1OP(=O)([O-])[O-]
- 1-alkyl 2-lysoglycerol 3-phosphocholine (MNXM162792; biggM:ak2lgchol_cho), C8H20NO6P*, charge 1, SMILES [*]OC[C@@H](O)COP(=O)(O)OCC[N+](C)(C)C
- 1-alkyl 2-acteylglycerol 3-phosphocholine (MNXM162883; biggM:paf_cho)
- CoA (MNXM727276; chebi:57287), C21H32N7O16P3S, charge -4, SMILES CC(C)(COP(=O)([O-])OP(=O)([O-])OC[C@H]1O[C@@H](N2C=NC3=C2N=CN=C3N)[C@H](O)[C@@H]1OP(=O)([O-])[O-])[C@@H](O)C(=O)NCCC(=O)NCCS

The same reaction in each source database:
- BiGG: Coenzyme A + 1-alkyl 2-acteylglycerol 3-phosphocholine = Acetyl-CoA + 1-alkyl 2-lysoglycerol 3-phosphocholine

Names: Alkyl glycerol phosphocholine acetyl transferase

Source identifiers: BiGG PAFS_cho
MetaNetX MNXR102326
